3,4,5,3',4'-pentachlorobiphenyl (part 1 of 2)
Rattus norvegicus, Comparative Toxicogenomics Database, MeSH C023035

3,4,5,3',4'-pentachlorobiphenyl results in decreased expression of mRNA:
- Abcd4, Abhd5, Acaa2, Acox3, Acvr1, Adam17, Adamts5, Adcy4, Adgrg1, Adora2a, Adrb2, Ak3, Akap12, Akap5, Aldh1a3, Aldh3b1, Aldoc, Amph, Angptl2, Ankh, Aox1, Apln, Apoe, Aqp1, Arg1, Arhgap20, Arhgap29, Asgr1, Atp1b2, Atp2b4, Axin2, B4galt4, Bace2, Bbs2, Bcam, Bcar1, Bcl2l11, Bhlhe40, Bmal1, Bmp4, Bmp6, Brinp1, C1galt1, C1s, C3, C4a, Ca5b, Calcoco1, Cald1, Calhm2, Cav1, Cavin2, Cavin3, Ccdc80, Ccl2, Ccnd1, Cd14, Cd200, Cd200r1, Cd24, Cd47, Cd55, Cdon, Celf2, Cfb, Chn2, Chpt1, Cib2, Clic5, Cmbl, Cntfr, Col3a1, Coq8a, Cp, Cpped1, Cpt1a, Cpt2, Cpz, Creb3l2, Crot, Cryl1, Cryzl1, Cx3cl1, Cxcl13, Cybrd1, Cyp2d5, Cyp4b1, Dcbld2, Dclk1, Dlg4, Dlk1, Dmbt1, Dmd, Dpep1, Dtnb, Dusp18, Ech1, Ecm1, Edn1, Efnb1, Emp2, Enpp1, Enpp2, Entpd3, Epas1, Epb41l1, Epha7, Ephx2, Etfbkmt, Extl3, F11r, F3, Fah, Fam110b, Fam151a, Fbln5, Fbn1, Fbp2, Fbxo32, Fcgr2a, Fdxr, Fgf1, Fgf13, Fgf2, Fgf9, Fgfr2, Filip1, Fkbp9, Flot1, Flvcr2, Fmod, Fn1, Fut7, Fzd4, Gadd45a, Galnt14, Gask1b, Gcnt1, Gcnt2, Myzap, Gda, Glb1l3, Glipr1, Gmpr, Gng8, Gpc3, Gpm6b, Gpnmb, Gpr149, Gpr88 (PMID 23196670)
- Grina, Grk5, Gss, Gsta3, Gstm1, Gstm2, Gstm3, Gstm5, Gypc, Hmgcs2, Hpd, Hs3st1, Hspb1, Htr2b, Hyal1, Id1, Id2, Id4, Igf1r, Igf2r, Igfbp2, Igfbp4, Igfbp5, Igfbp6, Igfbp7, Il10, Il17re, Il1rap, Il4r, Irf9, Isl1, Itga1, Itih4, Itpr3, Jam3, Jup, Kcnd3, Kcnj12, Kifc2, Kitlg, Klf10, Klf6, Krt14, Krt15, Krt19, Lamb2, Lancl1, Laptm4b, Lbp, Ldhal6b, Lef1, Letm2, Lgals3, Lgi4, Lgmn, Lipa, Lipe, Lmcd1, Lnpep, Lox, Lpar1, Lpl, Ltbp1, Lypd1, Maf, Met, Mgat3, Mgll, Mgp, Mmd, Mme, Mmp11, Mmp14, Mpped2, Mx1, Mx2, Mxra8, Myh10, Naaa, Ncam1, Ndrg4, Ngfr, Nherf1, Nid2, Nol3, Npl, Npr1, Npr3, Nt5e, Oas1a, Oas1b, Oasl, Olfml1, Oplah, Optn, Or14c39b, Osmr, Osr2, P4ha3, Pak1, Palm, Paqr8, Pcdhb12, Pcdhb18, Pcdhb19, Pde4b, Pde5a, Pde7b, Pdgfa, Pdk2, Pdk4, Pdzd2, Cpq, Phf1, Phlda1, Phyh, Phyhd1, Phyhipl, Pianp, Pik3ip1, Pik3r1, Pla2g2d, Plcb4, Plce1, Plcl1, Plpp3, Plscr4, Pmp22, Pnpla7, Podxl, Polg, Pon2, Ppp1r3c, Ppp2r2b, Prelp, Prnp, Prph, Prss12, Ptk2b, Ptn, Ptpn9, Pxk, Rab30, Rab3d, Rab3il1, Rab9a, Ralgds, Rap2a, Rasl11a, Rbbp9, Rbms1 (PMID 23196670)
- Rcan1, Rcan2, Repin1, Retreg1, Retsat, Rsad2, Rtn1, S100a1, Scd, Scn4b, Scp2, Scpep1, Sdc2, Septin4, Sh3rf1, Shroom2, Slc16a13, Slc16a2, Slc1a3, Slc1a5, Slc26a2, Slc28a2, Slc39a3, Slc40a1, Slc5a3, Slc7a7, Slc7a8, Slc7a9, Smad7, Smad9, Smim3, Smpd3, Snai1, Snx24, Spon1, Sptbn1, Srgn, Srpx, St6galnac3, Stc1, Ston1, Stox2, Stxbp3, Sugct, Sulf1, Tacc1, Tcn2, Tcp11l2, Tef, Tgfb3, Tgm2, Thy1, Timp3, Tmem100, Tmem176b, Tmem204, Tnfsf13, Trim63, Tp53inp1, Tspan5, Tspan8, Tspyl4, Tst, Ttc4, Ttl, Tyro3, Ugcg, Utrn, Vcam1, Vegfd, Vwa5a, Wfdc18, Wnt5a, Zcchc12 (PMID 23196670)
- Aatk, Abcc2, Actg2, Adam11, Adra1b, Ahnak2, Akap17b, As3mt, Bach2, Bloc1s2, Btnl9, C10h16orf89, Cadps2, Camk1, Ccdc136, Cd38, Cd93, Cdh23, Celf3, Celsr2, Cep131, Chst3, Clu, Cnksr2, Crocc, Csmd2, Defb24, Dgkz, Dhh, Dlgap4, Ears2, Egflam, Eln, Eps8, Exoc3l4, Fbn2, Fhod1, Gfra2, Greb1, Hap1, Hdac9, Helz2, Herc6, Hmgn3, Ifi44, Ifi44l, IGKV13-85, Iglon5, Inpp5b, Irf7, Itga8, Kcnmb1, Klc4, Klhl3, Large1, Ltf, Malt1, Mavs, Mcf2l, Mpp7, Ms4a4c, Nav2, Nox1, Nxpe1, Nxph4, Oas1a, Pappa2, Parp12, Pik3c2b, Pla2g4c, Plcb1, Pllp, Polm, Ppef2, Ralgps1, Rbp7, Rig1, Rubcn, Samd9l, Scube3, Sema3g, Sh3bp5, Shisa8, Shroom4, Slc25a15, Slc25a36, Slc9a7, Slfn5, Slitrk5, Smpd1, Sncg, Spink8, Ssuh2, Syt15, Tamalin, Tbc1d1, Tex2, Tmem236, Tnfrsf13b, Trib2, Trim47, Trpc4, Trpm5, Usp18, Usp22, Wdr86, Znfx1 (PMID 32119087)
- Aadat, Acy1, Adh7, Adipor2, Afm, Afp, Akr1d1, Alad, Alas1, Alas2, Alcam, Apoa4, Apom, Aspg, B4galnt1, Ca2, Ca3, Cadps, Cd36, Cdkn1a, Ces1d, Cidea, Cnksr3, Cpa1, Cpa2, Crip2, Cxcl14, Cyp2b2, Cyp2f4, Cyp2j3, Cyp3a9, Dact2, Dao, Ddc, Dio1, Dlat, Egf, Ehbp1, Enpep, Fkbp4, Fxyd1, G0s2, Gata4, Gata6, Gck, Ghr, Gpam, Gpt, Hacl1, Hal, Hnf4a, Hoxb2, Hsd17b7, Idi1, Irs1, Itga2b, Itpr1, Khk, Klrg1, Kmo, Lifr, Mtmr7, Nampt, Nfia, Nfix, Nr0b2, Ntf3, Ntrk1, Or1f20, Otc, Pc, Pdp2, Pik3c2g, Pnrc1, Polg2, Ppox, Ppp1r3b, Prlr, Prodh2, Psmb8, Ptms, Ptpn21, Ptprd, Ptprf, Ptprn, Resp18, Sdc1, Serpina7, Sfxn1, Sgk2, Slc13a3, Slc22a7, Slc25a10, Slc2a5, Slc4a1, Slc6a13, Slco1a4, Slco2a1, Srd5a1, Sycn, Synj2, Thrb, Tkfc, Tuba4a, Ung, Zfp354a (PMID 20959002)
- A2m, Acta1, Ahnak, Aldh1a1, Aldob, Ambp, Aopep, Apcs, Bex3, Ces1e, Cited2, Col4a5, Cyp2b3, CYP2C37, Cyp2c12, Cyp2c7, Cyp2e1, Enpp3, Fasn, Fhl2, Flnb, Glud1, Igf1, Jun, Kynu, Limk2, Lyz2, Maoa, Maob, Mgst3, Myl9, Ndufb9, Nupr1, Rnase4, S100a10, Selenop, Serpina3c, Serpinb9, Slc16a1, Slc37a4, Spp2, St6gal1, Sult1a1, Sult1b1, Tagln, Tmem47, Tpm1, Tsc22d1, Ugt1a1, Ugt2b, Uox, Upb1 (PMID 19692669)
- Foxo1, G6pc1, Ppargc1a, Pygl, Sds (PMID 27509375)
- Gls2, Idh2, Il33, Slc29a1, Slc6a6 (PMID 16984957)
- Acox1, Pck1, Ppara, Slc2a2 (PMID 26396156)
- Cyp2c11, Cyp3a2 (PMID 31820026)
- Ggt1, Gpx1 (PMID 34256052)
- Abcc5 (PMID 16260000)
- Crem (PMID 34848246)
- Ldha (PMID 29474705)

3,4,5,3',4'-pentachlorobiphenyl results in increased expression of mRNA:
- Aacs, Abcg1, Acat2, Ackr3, Acsl3, Acsl5, Actn4, Adamts1, Add3, Adh7, Adra1b, Ahi1, Ahrr, Akr1c14, Alpl, Anp32e, Areg, Asb16, Atf3, Atp2c1, Atp5if1, Aurka, Aurkb, Axl, Bard1, Bcat1, Bdh1, Bhlhe41, Bora, Brca1, C1qc, Cacnb2, Cadm1, Camk1g, Capn8, Ccl20, Ccn1, Ccn2, Ccna2, Ccnb1, Ccnd2, Cdc20, Cdca8, Cdk1, Ldha, Cdkn1a, Cenpn, Chek1, Chst15, Ckmt1, Cldnd1, Clic3, Cltb, Creb3l1, Cyp2t1, Cyp51, Cytip, Ddc, Ddx39a, Defa24, Des, Dhcr7, Dnm1, Donson, Dpep2, Dpysl3, Dusp1, Dusp6, Eaf2, Eepd1, Efcab11, Elovl6, Emp1, Enah, Eno3, Ero1a, Esrrg, Ets1, F2r, F2rl1, Fads1, Fam110c, Fancd2, Fen1, Fignl1, Fkbp14, Flt1, Foxa2, Foxq1, Fsip1, Fst, Gadd45g, Gale, Galnt10, Gamt, Gar1, Gclc, Gfra1, Ghr, Grb14, Grip1, Gucy1a1, H2bc1, Haus4, Hbegf, Hes1, Higd1a, Hivep2, Hmgb2, Hmgcr, Hmgcs1, Hsd11b1, Hsd17b7, Hspb2, Idi1, Ifi47, Igsf8, Il11ra1, Il1rl1, Inhbe, Insig1, Ints12, Irf1, Isg20, Itgb5, Itsn1, Jdp2, Jmjd6, Jpt2, Jund, Kcnj2, Kcnk1, Kcnv1, Kif15, Kif22, Kifc1, Klri1, Knstrn, Lbr, Ldlr, Lig1, Limk1, Lmnb1, Lmo4, Lmo7, Lpin1, Lrp4, Lrrfip1, Lss, Lyar, Lyn (PMID 23196670)
- Lypla1, Mapkapk3, Masp1, Mcam, Mical2, Msmo1, Mvd, Nedd4l, Nfe2l2, Nmt2, Nop58, Nppb, Nptxr, Nrgn, Nrm, Nsdhl, Ntrk2, Nuf2, Nxph4, Ocln, Or10a3c, Or10a5, Or10v9b, Or1o11, Or2a51, Or2d2, Or2y16, Or4a77d, Or5p1, Or6b2b, Orc1, Otop1, Parp1, Pde3b, Per3, Pfkl, Pgc, Pgk1, Pik3r3, Plekha5, Plekho1, Plk1, Pola2, Pold1, Prim1, Prkaa2, Psmb8, Psmb9, Ptdss1, Pter, Ptgs2, Ptpn1, Ptprz1, Pttg1, Pvr, Rab8b, Rangap1, Rasl11b, Rasl2-9, Rassf9, Rfc2, Rfc3, Rnpep, Rrm1, RT1-T24-4, Rufy3, Runx1, Ruvbl1, Sc5d, Scd2, Sfmbt1, Sfxn1, Sh3bp5, Shmt2, Sigmar1, Sipa1l2, Slc14a1, Slc1a4, Slc20a1, Slc25a25, Slc2a3, Slc38a2, Slc7a1, Slc7a5, Slfn9, Sp140, Spc25, Sqle, Srm, St3gal1, Stc2, Synpo, Syt12, Syt15, Tacc3, Tagln, Tap1, Tapbp, Tax1bp1, Tent5c, Tgfb2, Tm7sf2, Tmem138, Tmem254, Tmem97, Tprn, Trip13, Uchl5, Ugt1a9, Uhrf1, Vegfc, Vim, Vrk1, Wnk4, Wrnip1, Zdhhc2, Zfp367, Zfp385d (PMID 23196670)
- Acta1, Adamtsl3, Adcyap1r1, Akr1c8, Aldh1a3, Anxa8, Aplnr, Arhgap29, Artn, Bbof1, C1s, Camk2n1, Capn13, Cbr3, Cbx7, Ccl22, Ccl24, Cdh17, Chad, Ckm, Clic2, Cnpy1, Crlf1, Cubn, Cygb, Cyp2d1, Dbp, Dcaf12l1, Degs1l2, Disp1, Eef2k, Enc1, Ephb1, Fam220a, Sack1f, Foxn3, Fscn1, Gdf15, Gna14, Gpr15, Grik4, Has2, Havcr2, Hexim2, Hic1, Hmgcs2, Hspa8, Icoslg, Ihh, Il34, Inhbb, Kcnip1, Kcns1, Krt18, Krt76, Lama1, Lrfn3, Mab21l3, Mfap5, Mkln1, Ms4a14, Ms4a7, Myl1, Myl11, Nfia, Nox4, Npy4r, Nsmf, Optn, Pcsk4, Pcyt1a, Phb1, Plekha6, Pmm1, Pmp22, Pomc, Ppa1, Prdm8, Prkar2a, Prph, Prrx2, Ptn, Ptpn14, Rarres2, Rhoj, Rhou, Rhpn1, Scara5, Shc2, Snap23, Stab1, Sugt1, Susd4, Sytl5, Tacr1, Tc2n, Thop1, Tlr12, Tmem200a, Tmem37, Tnfaip8l3, Tnnt3, Tril, Trim80, Trpv1, Tst, Tubb2b, Xcr1, Zfp334, Zfp473 (PMID 32119087)
- Abcc3, Acaa1b, Acp2, Akr7a3, Anxa2, Anxa5, Bex3, Btg2, Cap2, Cd24, Cd74, Ceacam4, Chka, Col1a1, Col3a1, Cox8b, Csrp2, Cyfip2, Cyp17a1, Dcn, Defb1, Egr1, Enpp2, Epcam, Ephx1, Esm1, Exoc3, Fabp5, Fbln5, Fgfr2, Gadd45a, Gnb1, Gpx3, Gsta2, Gstm1, Gys2, Hdc, Icam1, Il1r1, Impa2, Jun, Lcn2, Lgals3, Loxl1, Lpl, Lyz2, Me1, Mgp, Mmp12, Mrpl37, Nipal2, Phgdh, Prkcd, Psat1, Ralb, Rhob, RT1-Bb, RT1-Da, Slc3a2, Sparc, Sparcl1, Spp1, SULT1C1, Tnfrsf21, Trib3, Tspo (PMID 20959002)
- Adh1c, Adh4, Alad, Aldh1a1, Alox15, Alox5, Aoc1, Arnt, Bmp2, Ccl19, Ccl5, Ccr1, Ces2c, Chst1, Csf1, Cx3cr1, Cxcl12, Cxcr5, Cyp19a1, Cyp2b3, Cyp2c13, Cyp2c6, Cyp2c7, Cyp2e1, Cyp3a23-3a1, Fbp1, Gckr, Gpx2, Gpx5, Gstm3, Gstp1, Hk2, Hsd17b1, Hsd17b3, Il33, Il6st, Lpo, Marcks, Mpo, Mthfr, Nos2, Pf4, Pklr, Srd5a1, Tnfrsf11b, Tnfsf10, Xdh (PMID 34256052)
- Aldh3a1, Ccl2, Cebpb, Crot, Ctsl, Cx3cl1, Cxcl6, Cyp2a1, Cyp2a2, Dpm2, G6pd, Hal, Hsd17b2, Ier3, Igfbp1, Lbp, Mgat1, Neurl3, Nqo1, Nrg1, Pon1, Rgs8, Rsad2, Serpine1, Slc17a1, Slc25a10, Slc41a2, Tat, Tmt1b, UGT1A6, UGT1A7 (PMID 19692669)
- Ahr, Cyp1b1 (PMID 15908097)
- Cyp24a1, Cyp27b1 (PMID 31820026)
- Mt1a, Sod2 (PMID 26660635)
- Mt1a, Mt2 (PMID 26410179)
- Apoa1 (PMID 23644946)
- Cyp1a1 (PMID 11752103)
- Cyp1a2 (PMID 16049271)
- Fgf21 (PMID 29474705)
- Pon2 (PMID 26006071)
- Pon3 (PMID 25530946)
- Ppara (PMID 34848246)
- Tiparp (PMID 29738842)

3,4,5,3',4'-pentachlorobiphenyl results in increased expression of protein:
- Ahr, Cyp1b1 (PMID 15908097)
- Dgat2, Srebf1 (PMID 26693162)
- Adipoq (PMID 29474705)
- Cyp1a1 (PMID 15223772)
- Cyp1a2 (PMID 25530946)
- Fshb (PMID 34256052)
- Igfbp3 (PMID 10919282)
- Jun (PMID 16081525)
- Mt2 (PMID 23527585)
- Pon1 (PMID 22266287)
- Pth (PMID 31820026)
- Sod2 (PMID 26660635)
- Tshb (PMID 17379623)

3,4,5,3',4'-pentachlorobiphenyl results in increased activity of protein:
- Cyp1a2, Cyp2b1 (PMID 16628245)
- Ahr (PMID 21865291)
- Cyp1a1 (PMID 16339789)
- Pon1 (PMID 25530946)

3,4,5,3',4'-pentachlorobiphenyl results in decreased expression of protein:
- Bglap, Igf1 (PMID 31820026)
- Mttp (PMID 26693162)
- Pck1 (PMID 27509375)

3,4,5,3',4'-pentachlorobiphenyl results in decreased activity of protein:
- Cyp1a2 (PMID 15659567)
- Sod1 (PMID 26967026)
- Sod2 (PMID 26660635)

3,4,5,3',4'-pentachlorobiphenyl binds to protein:
- Ahr (PMID 15071172)

3,4,5,3',4'-pentachlorobiphenyl results in decreased secretion of protein:
- Amh (PMID 34256052)

3,4,5,3',4'-pentachlorobiphenyl results in decreased expression of protein alternative form:
- Cck (PMID 10919282)

3,4,5,3',4'-pentachlorobiphenyl results in decreased phosphorylation of protein:
- Creb1 (PMID 27509375)

3,4,5,3',4'-pentachlorobiphenyl results in decreased expression of mRNA alternative form:
- Crem (PMID 29474705)

3,4,5,3',4'-pentachlorobiphenyl results in increased expression of protein alternative form:
- Crem (PMID 16081525)

3,4,5,3',4'-pentachlorobiphenyl results in increased expression of:
- Cyp1a1 (PMID 16081525)

3,4,5,3',4'-pentachlorobiphenyl affects the localization of protein:
- Hif1a (PMID 24916446)

Interactions in context:
- [3,4,5,3',4'-pentachlorobiphenyl co-treated with 3,4,5,3',4',5'-hexachlorobiphenyl co-treated with Dibenzofurans, Polychlorinated co-treated with Polychlorinated Dibenzodioxins] results in decreased expression of ACOT5 mRNA (PMID 30744511)
- AHR protein affects the reaction [3,4,5,3',4'-pentachlorobiphenyl results in decreased expression of ACOX1 mRNA] (PMID 34848246)
- [3,4,5,3',4'-pentachlorobiphenyl co-treated with 2,4,5,2',4',5'-hexachlorobiphenyl] results in decreased expression of ACSM2 mRNA (PMID 16984957)
- AHR gene mutant form inhibits the reaction [3,4,5,3',4'-pentachlorobiphenyl results in increased expression of ADH1 mRNA] (PMID 34256052)
- AHR gene mutant form inhibits the reaction [3,4,5,3',4'-pentachlorobiphenyl results in increased expression of ADH4 mRNA] (PMID 34256052)
- [3,4,5,3',4'-pentachlorobiphenyl co-treated with 3,4,5,3',4',5'-hexachlorobiphenyl co-treated with Dibenzofurans, Polychlorinated co-treated with Polychlorinated Dibenzodioxins] results in decreased expression of ADTRP mRNA (PMID 30744511)
- 2-methyl-2H-pyrazole-3-carboxylic acid (2-methyl-4-o-tolylazophenyl)amide inhibits the reaction [3,4,5,3',4'-pentachlorobiphenyl binds to and results in increased activity of AHR protein] (PMID 20634293)
- 3,4,5,3',4'-pentachlorobiphenyl binds to and results in increased activity of AHR protein (PMID 12850102, 15352264, 15598615)
- 3,4,5,3',4'-pentachlorobiphenyl promotes the reaction [Tetrachlorodibenzodioxin results in increased activity of AHR protein] (PMID 15352264)
- AHR affects the reaction [3,4,5,3',4'-pentachlorobiphenyl results in decreased expression of PCK1 mRNA] (PMID 26396156)
- AHR gene mutant form affects the susceptibility to 3,4,5,3',4'-pentachlorobiphenyl (PMID 34256052)
- [AHR gene mutant form affects the susceptibility to 3,4,5,3',4'-pentachlorobiphenyl] which results in decreased expression of CCL11 mRNA (PMID 34256052)
- [AHR gene mutant form affects the susceptibility to 3,4,5,3',4'-pentachlorobiphenyl] which results in decreased expression of CCL22 mRNA (PMID 34256052)
- [AHR gene mutant form affects the susceptibility to 3,4,5,3',4'-pentachlorobiphenyl] which results in decreased expression of IL11 mRNA (PMID 34256052)
- [AHR gene mutant form affects the susceptibility to 3,4,5,3',4'-pentachlorobiphenyl] which results in increased secretion of LHB protein (PMID 34256052)
- AHR gene mutant form inhibits the reaction [3,4,5,3',4'-pentachlorobiphenyl results in decreased expression of GGT1 mRNA] (PMID 34256052)
- AHR gene mutant form inhibits the reaction [3,4,5,3',4'-pentachlorobiphenyl results in decreased expression of GPX1 mRNA] (PMID 34256052)
- AHR gene mutant form inhibits the reaction [3,4,5,3',4'-pentachlorobiphenyl results in increased expression of AHR mRNA] (PMID 34256052, 34256052)
- AHR gene mutant form inhibits the reaction [3,4,5,3',4'-pentachlorobiphenyl results in increased expression of ALAD mRNA] (PMID 34256052)
- AHR gene mutant form inhibits the reaction [3,4,5,3',4'-pentachlorobiphenyl results in increased expression of ALDH1A1 mRNA] (PMID 34256052)
- AHR gene mutant form inhibits the reaction [3,4,5,3',4'-pentachlorobiphenyl results in increased expression of ALOX15 mRNA] (PMID 34256052)
- AHR gene mutant form inhibits the reaction [3,4,5,3',4'-pentachlorobiphenyl results in increased expression of ALOX5 mRNA] (PMID 34256052)
- AHR gene mutant form inhibits the reaction [3,4,5,3',4'-pentachlorobiphenyl results in increased expression of AOC1 mRNA] (PMID 34256052)
- AHR gene mutant form inhibits the reaction [3,4,5,3',4'-pentachlorobiphenyl results in increased expression of ARNT mRNA] (PMID 34256052)
- AHR gene mutant form inhibits the reaction [3,4,5,3',4'-pentachlorobiphenyl results in increased expression of CES2C mRNA] (PMID 34256052)
- AHR gene mutant form inhibits the reaction [3,4,5,3',4'-pentachlorobiphenyl results in increased expression of CHST1 mRNA] (PMID 34256052)
- AHR gene mutant form inhibits the reaction [3,4,5,3',4'-pentachlorobiphenyl results in increased expression of CYP17A1 mRNA] (PMID 34256052)
- AHR gene mutant form inhibits the reaction [3,4,5,3',4'-pentachlorobiphenyl results in increased expression of CYP19A1 mRNA] (PMID 34256052)
- AHR gene mutant form inhibits the reaction [3,4,5,3',4'-pentachlorobiphenyl results in increased expression of CYP1A1 mRNA] (PMID 34256052)
- AHR gene mutant form inhibits the reaction [3,4,5,3',4'-pentachlorobiphenyl results in increased expression of CYP1A2 mRNA] (PMID 34256052)
- AHR gene mutant form inhibits the reaction [3,4,5,3',4'-pentachlorobiphenyl results in increased expression of CYP1B1 mRNA] (PMID 34256052)
- AHR gene mutant form inhibits the reaction [3,4,5,3',4'-pentachlorobiphenyl results in increased expression of CYP27B1 mRNA] (PMID 34256052)
- AHR gene mutant form inhibits the reaction [3,4,5,3',4'-pentachlorobiphenyl results in increased expression of CYP2B3 mRNA] (PMID 34256052)
- AHR gene mutant form inhibits the reaction [3,4,5,3',4'-pentachlorobiphenyl results in increased expression of CYP2C13 mRNA] (PMID 34256052)
- AHR gene mutant form inhibits the reaction [3,4,5,3',4'-pentachlorobiphenyl results in increased expression of CYP2C6 mRNA] (PMID 34256052)
- AHR gene mutant form inhibits the reaction [3,4,5,3',4'-pentachlorobiphenyl results in increased expression of CYP2C7 mRNA] (PMID 34256052)
- AHR gene mutant form inhibits the reaction [3,4,5,3',4'-pentachlorobiphenyl results in increased expression of CYP2E1 mRNA] (PMID 34256052)
- AHR gene mutant form inhibits the reaction [3,4,5,3',4'-pentachlorobiphenyl results in increased expression of CYP3A23-3A1 mRNA] (PMID 34256052)
- AHR gene mutant form inhibits the reaction [3,4,5,3',4'-pentachlorobiphenyl results in increased expression of FBP1 mRNA] (PMID 34256052)
- AHR gene mutant form inhibits the reaction [3,4,5,3',4'-pentachlorobiphenyl results in increased expression of GCKR mRNA] (PMID 34256052)
- AHR gene mutant form inhibits the reaction [3,4,5,3',4'-pentachlorobiphenyl results in increased expression of GPX2 mRNA] (PMID 34256052)
- AHR gene mutant form inhibits the reaction [3,4,5,3',4'-pentachlorobiphenyl results in increased expression of GPX5 mRNA] (PMID 34256052)
- AHR gene mutant form inhibits the reaction [3,4,5,3',4'-pentachlorobiphenyl results in increased expression of GSTM3 mRNA] (PMID 34256052)
- AHR gene mutant form inhibits the reaction [3,4,5,3',4'-pentachlorobiphenyl results in increased expression of GSTP1 mRNA] (PMID 34256052)
- AHR gene mutant form inhibits the reaction [3,4,5,3',4'-pentachlorobiphenyl results in increased expression of HK2 mRNA] (PMID 34256052)
- AHR gene mutant form inhibits the reaction [3,4,5,3',4'-pentachlorobiphenyl results in increased expression of HSD17B1 mRNA] (PMID 34256052)
- AHR gene mutant form inhibits the reaction [3,4,5,3',4'-pentachlorobiphenyl results in increased expression of HSD17B2 mRNA] (PMID 34256052)
- AHR gene mutant form inhibits the reaction [3,4,5,3',4'-pentachlorobiphenyl results in increased expression of HSD17B3 mRNA] (PMID 34256052)
- AHR gene mutant form inhibits the reaction [3,4,5,3',4'-pentachlorobiphenyl results in increased expression of LPO mRNA] (PMID 34256052)
- AHR gene mutant form inhibits the reaction [3,4,5,3',4'-pentachlorobiphenyl results in increased expression of MARCKS mRNA] (PMID 34256052)
- AHR gene mutant form inhibits the reaction [3,4,5,3',4'-pentachlorobiphenyl results in increased expression of MPO mRNA] (PMID 34256052)
- AHR gene mutant form inhibits the reaction [3,4,5,3',4'-pentachlorobiphenyl results in increased expression of MTHFR mRNA] (PMID 34256052)
- AHR gene mutant form inhibits the reaction [3,4,5,3',4'-pentachlorobiphenyl results in increased expression of NOS2 mRNA] (PMID 34256052)
- AHR gene mutant form inhibits the reaction [3,4,5,3',4'-pentachlorobiphenyl results in increased expression of NQO1 mRNA] (PMID 34256052)
- AHR gene mutant form inhibits the reaction [3,4,5,3',4'-pentachlorobiphenyl results in increased expression of PKLR mRNA] (PMID 34256052)
- AHR gene mutant form inhibits the reaction [3,4,5,3',4'-pentachlorobiphenyl results in increased expression of PON1 mRNA] (PMID 34256052)
- AHR gene mutant form inhibits the reaction [3,4,5,3',4'-pentachlorobiphenyl results in increased expression of SRD5A1 mRNA] (PMID 34256052)
- AHR gene mutant form inhibits the reaction [3,4,5,3',4'-pentachlorobiphenyl results in increased expression of XDH mRNA] (PMID 34256052)
- AHR gene mutant form results in decreased susceptibility to 3,4,5,3',4'-pentachlorobiphenyl (PMID 32119087)
- AHR protein affects the reaction [3,4,5,3',4'-pentachlorobiphenyl results in decreased expression of CREM mRNA] (PMID 34848246)
- AHR protein affects the reaction [3,4,5,3',4'-pentachlorobiphenyl results in decreased expression of G6PC1 mRNA] (PMID 34848246)
- AHR protein affects the reaction [3,4,5,3',4'-pentachlorobiphenyl results in decreased expression of HMGCS2 mRNA] (PMID 34848246)
- AHR protein affects the reaction [3,4,5,3',4'-pentachlorobiphenyl results in decreased expression of IGF1 mRNA] (PMID 34848246)
- AHR protein affects the reaction [3,4,5,3',4'-pentachlorobiphenyl results in decreased expression of PCK1 mRNA] (PMID 34848246)
- AHR protein affects the reaction [3,4,5,3',4'-pentachlorobiphenyl results in decreased expression of PC mRNA] (PMID 34848246)
- AHR protein affects the reaction [3,4,5,3',4'-pentachlorobiphenyl results in decreased expression of PYGL mRNA] (PMID 34848246)
- AHR protein affects the reaction [3,4,5,3',4'-pentachlorobiphenyl results in decreased expression of SLC2A2 mRNA] (PMID 34848246)
- AHR protein affects the reaction [3,4,5,3',4'-pentachlorobiphenyl results in increased expression of CYP1A1 mRNA] (PMID 34848246)
- AHR protein affects the reaction [3,4,5,3',4'-pentachlorobiphenyl results in increased expression of PPARA mRNA] (PMID 34848246)
- AHR protein affects the susceptibility to 3,4,5,3',4'-pentachlorobiphenyl (PMID 34848246)
- AHR protein promotes the reaction [3,4,5,3',4'-pentachlorobiphenyl results in increased expression of CYP1A1 mRNA] (PMID 11752103)
- Selenic Acid deficiency inhibits the reaction [3,4,5,3',4'-pentachlorobiphenyl results in increased expression of AHR mRNA] (PMID 23644946)
- Selenic Acid inhibits the reaction [3,4,5,3',4'-pentachlorobiphenyl results in increased expression of AHR mRNA] (PMID 23644946)
- [3,4,5,3',4'-pentachlorobiphenyl co-treated with 3,4,5,3',4',5'-hexachlorobiphenyl co-treated with Dibenzofurans, Polychlorinated co-treated with Polychlorinated Dibenzodioxins] results in decreased expression of AHSP mRNA (PMID 30744511)
- [3,4,5,3',4'-pentachlorobiphenyl co-treated with 3,4,5,3',4',5'-hexachlorobiphenyl co-treated with Dibenzofurans, Polychlorinated co-treated with Polychlorinated Dibenzodioxins] results in decreased expression of AKR1C1 mRNA (PMID 30744511)
- [3,4,5,3',4'-pentachlorobiphenyl co-treated with 3,4,5,3',4',5'-hexachlorobiphenyl co-treated with Dibenzofurans, Polychlorinated co-treated with Polychlorinated Dibenzodioxins] results in decreased expression of AKR1C12 mRNA (PMID 30744511)
- [3,4,5,3',4'-pentachlorobiphenyl co-treated with 3,4,5,3',4',5'-hexachlorobiphenyl co-treated with Dibenzofurans, Polychlorinated co-treated with Polychlorinated Dibenzodioxins] results in decreased expression of AKR1C2 mRNA (PMID 30744511)
- [3,4,5,3',4'-pentachlorobiphenyl co-treated with 2,4,5,2',4',5'-hexachlorobiphenyl] results in decreased expression of ALAS1 mRNA (PMID 16984957)
- [3,4,5,3',4'-pentachlorobiphenyl co-treated with 2,4,5,2',4',5'-hexachlorobiphenyl] results in decreased expression of ALCAM mRNA (PMID 16984957)
- [3,4,5,3',4'-pentachlorobiphenyl co-treated with 3,4,5,3',4',5'-hexachlorobiphenyl co-treated with Dibenzofurans, Polychlorinated co-treated with Polychlorinated Dibenzodioxins] results in decreased expression of ALDH1A7 mRNA (PMID 30744511)
- [3,4,5,3',4'-pentachlorobiphenyl co-treated with 3,4,5,3',4',5'-hexachlorobiphenyl co-treated with Dibenzofurans, Polychlorinated co-treated with Polychlorinated Dibenzodioxins] results in increased expression of ASCL5 mRNA (PMID 30744511)
- [3,4,5,3',4'-pentachlorobiphenyl co-treated with 2,4,5,2',4',5'-hexachlorobiphenyl] results in decreased expression of CA2 mRNA (PMID 16984957)
- [3,4,5,3',4'-pentachlorobiphenyl co-treated with 2,4,5,2',4',5'-hexachlorobiphenyl] results in decreased expression of CADPS mRNA (PMID 16984957)
- [3,4,5,3',4'-pentachlorobiphenyl co-treated with 3,4,5,3',4',5'-hexachlorobiphenyl co-treated with Dibenzofurans, Polychlorinated co-treated with Polychlorinated Dibenzodioxins] results in increased expression of CASP12 mRNA (PMID 30744511)
- [3,4,5,3',4'-pentachlorobiphenyl co-treated with 2,4,5,2',4',5'-hexachlorobiphenyl] results in decreased expression of CCK protein alternative form (PMID 10919282)
- [3,4,5,3',4'-pentachlorobiphenyl co-treated with Tetrachlorodibenzodioxin co-treated with 2,3,4,7,8-pentachlorodibenzofuran] results in decreased expression of CCK protein alternative form (PMID 10919282)
- [3,4,5,3',4'-pentachlorobiphenyl co-treated with TNF protein] results in increased expression of CCNA2 mRNA (PMID 17557910)
- Acetylcysteine inhibits the reaction [3,4,5,3',4'-pentachlorobiphenyl results in decreased expression of CD36 mRNA] (PMID 22824115)
- [3,4,5,3',4'-pentachlorobiphenyl co-treated with 2,4,5,2',4',5'-hexachlorobiphenyl] results in decreased expression of CES3 mRNA (PMID 16984957)
- [3,4,5,3',4'-pentachlorobiphenyl co-treated with 3,4,5,3',4',5'-hexachlorobiphenyl co-treated with Dibenzofurans, Polychlorinated co-treated with Polychlorinated Dibenzodioxins] results in decreased expression of CFAP95 mRNA (PMID 30744511)
- [3,4,5,3',4'-pentachlorobiphenyl co-treated with 3,4,5,3',4',5'-hexachlorobiphenyl co-treated with Dibenzofurans, Polychlorinated co-treated with Polychlorinated Dibenzodioxins] results in increased expression of CIB2 mRNA (PMID 30744511)
- [3,4,5,3',4'-pentachlorobiphenyl co-treated with 2,4,5,2',4',5'-hexachlorobiphenyl] results in decreased expression of CITED2 mRNA (PMID 16984957)
- [3,4,5,3',4'-pentachlorobiphenyl co-treated with 3,4,5,3',4',5'-hexachlorobiphenyl co-treated with Dibenzofurans, Polychlorinated co-treated with Polychlorinated Dibenzodioxins] results in decreased expression of CLDN1 mRNA (PMID 30744511)
- [3,4,5,3',4'-pentachlorobiphenyl co-treated with 3,4,5,3',4',5'-hexachlorobiphenyl co-treated with Dibenzofurans, Polychlorinated co-treated with Polychlorinated Dibenzodioxins] results in decreased expression of COMT mRNA (PMID 30744511)
